Kinetic measurements of one enzymatic reaction
Arabidopsis thaliana: Succinic semialdehyde reductase (EC 1.1.1.n11), GLYR2 (F4I907). Source: Identification and characterization of a plastid-localized Arabidopsis glyoxylate reductase isoform: comparison with a cytosolic isoform and implications for cellular redox homeostasis and aldehyde detoxification (PMID 18495639).
  forward direction; tissue leaf; rate law Michaelis-Menten; recombinant; pH 7.6, 30 °C; Vmax 0.0005117 ± 6.667e-05 mol s^-1 g^-1, Km(Succinate semialdehyde) 0.00896 ± 0.00071 M, kcat 17 ± 2.2 s^-1, concentration(Succinate semialdehyde) 0 to 0.004 M, concentration(NADPH) 5e-05 M, concentration(unknown compound) 3.76e-08 M, kcat/Km(Succinate semialdehyde) 1890 ± 270 M^-1 s^-1
  forward direction; tissue leaf; rate law Michaelis-Menten; recombinant; pH 7.6, 30 °C; concentration(unknown compound) 3.76e-08 M, Vmax 0.0003217 ± 2.5e-05 mol s^-1 g^-1, concentration(NADPH) 0 to 5e-05 M, Km(NADPH) 1.2e-06 ± 2e-07 M, concentration(Succinate semialdehyde) 0.004 M, kcat 10.7 ± 0.8 s^-1, kcat/Km(NADPH) 9.18e+06 ± 1.62e+06 M^-1 s^-1
Homo sapiens: With NAD(+) or NADP(+) as acceptor (EC 1.1.1), AKR7A2 (O43488). Source: Cloning and expression of succinic semialdehyde reductase from human brain. Identity with aflatoxin B1 aldehyde reductase (PMID 10518801).
  forward direction; tissue brain; recombinant; pH 7; kcat 2.3 s^-1, kcat/Km(Succinate semialdehyde) 1.44e+05 M^-1 s^-1, Km(Succinate semialdehyde) 1.6e-05 M, concentration(Succinate semialdehyde) 0 to 0.0001 M, concentration(NADPH) 5e-05 M
Homo sapiens: alcohol dehydrogenase (NADP+) (EC 1.1.1.2).
  forward direction; rate law Michaelis-Menten; recombinant; pH 7, 25 °C; concentration(NADPH) 0.0002 M, kcat 9.333 ± 0.55 s^-1, kcat/Km(Succinate semialdehyde) 4.167e+04 M^-1 s^-1, Km(Succinate semialdehyde) 0.000231 ± 1.9e-05 M
  forward direction; rate law Michaelis-Menten; recombinant; pH 7, 25 °C; concentration(NADPH) 0.0002 M, kcat 1.883 ± 0.15 s^-1, Km(Succinate semialdehyde) 2e-05 ± 1e-06 M, kcat/Km(Succinate semialdehyde) 9.5e+04 M^-1 s^-1
Homo sapiens: alcohol dehydrogenase (NADP+) (EC 1.1.1.2), AKR1A1 (P14550). Source: The C-terminal loop of aldehyde reductase determines the substrate and inhibitor  specificity (PMID 8916913).
  forward direction; rate law Michaelis-Menten; recombinant; pH 7, 25 °C; Km(Succinate semialdehyde) 0.00017 M, concentration(NADPH) 0.0002 M, kcat 3.7 s^-1, kcat/Km(Succinate semialdehyde) 2.219e+04 M^-1 s^-1
  forward direction; Km(Succinate semialdehyde) 0.0141 M, concentration(NADPH) 0.0002 M, kcat/Km(Succinate semialdehyde) 149 M^-1 s^-1, kcat 2.1 s^-1
  forward direction; kcat/Km(Succinate semialdehyde) 2.442e+04 M^-1 s^-1, Km(Succinate semialdehyde) 0.0002 M, concentration(NADPH) 0.0002 M, kcat 4.9 s^-1
Homo sapiens: Succinic semialdehyde reductase (EC 1.1.1.n11).
  forward direction; rate law Michaelis-Menten; recombinant; pH 6.7, 25 °C; concentration(Succinate semialdehyde) 1.5e-06 to 0.00015 M, Km(Succinate semialdehyde) 1.54e-05 ± 2e-06 M, kcat/Km(Succinate semialdehyde) 0.1 ± 1.667e+04 M^-1 s^-1, concentration(NADPH) 0.0002 M, kcat 1.533 ± 0.05 s^-1
Homo sapiens: Succinic semialdehyde reductase (EC 1.1.1.n11), AKR7A2 (O43488). Source: Characterisation of a novel mouse liver aldo-keto reductase AKR7A5 (PMID 12123834).
  forward direction; tissue liver
  values for wildtype, pH 6.6, 25.0 °C: kcat/Km(Succinate semialdehyde) 5.033e+04 M^-1 s^-1
Homo sapiens: Succinic semialdehyde reductase (EC 1.1.1.n11), AKR7A2 (O43488). Source: Molecular cloning, expression and catalytic activity of a human AKR7 member of the aldo-keto reductase superfamily: evidence that the major 2-carboxybenzaldehyde reductase from human liver is a homologue of rat aflatoxin B1-aldehyde reductase (PMID 9576847).
  forward direction; tissue liver; rate law Michaelis-Menten; recombinant; pH 6.7, 25 °C; concentration(NADPH) 7.5e-08 to 7.5e-06 M, Km(NADPH) 7.5e-07 ± 3e-07 M, kcat/Km(NADPH) 0.02333 ± 1.667e+06 M^-1 s^-1, concentration(Succinate semialdehyde) 0.001 M, kcat 1.8 ± 0.15 s^-1
Metallosphaera sedula: Succinic semialdehyde reductase (EC 1.1.1.n11).
  forward direction; recombinant; pH 7.5, 37 °C; Km(Succinate semialdehyde) 0.0001 ± 0 M, concentration(NADPH) 0.0002 M, kcat/Km(Succinate semialdehyde) 1.25e+05 ± 1.9e+04 M^-1 s^-1, kcat 12.5 ± 1.8 s^-1
Mus musculus: Succinic semialdehyde reductase (EC 1.1.1.n11), Akr7a2 (Q8CG76). Source: Characterisation of a novel mouse liver aldo-keto reductase AKR7A5 (PMID 12123834).
  forward direction; tissue liver; rate law Michaelis-Menten; recombinant; pH 6.6, 25 °C; concentration(unknown compound) 0.01 mg/ml, Km(Succinate semialdehyde) 2e-05 ± 1e-05 M, kcat 1.333 ± 0.2 s^-1, concentration(NADPH) 0.0002 M, concentration(Succinate semialdehyde) 1e-05 to 0.00012 M, kcat/Km(Succinate semialdehyde) 6.7e+04 M^-1 s^-1
Mus musculus: Succinic semialdehyde reductase (EC 1.1.1.n11), Akr7a2 (Q8CG76). Source: Crystal structure of mouse succinic semialdehyde reductase AKR7A5: structural basis for substrate specificity (PMID 16460003).
  forward direction; recombinant; pH 6.6, 25 °C; concentration(NADPH) 0.0001 M, Km(Succinate semialdehyde) 1.98e-05 ± 5e-07 M, kcat/Km(Succinate semialdehyde) 1.023e+05 M^-1 s^-1, kcat 2.027 ± 0.01667 s^-1
  forward direction; inhibited by Succinate; rate law Uncompetitive inhibition; recombinant; pH 6.6, 25 °C; Ki(Succinate) 0.00012 ± 7e-06 M, concentration(NADPH) 0.0001 M
  forward direction; inhibited by Citrate; rate law Uncompetitive inhibition; recombinant; pH 6.6, 25 °C; concentration(NADPH) 0.0001 M, Ki(Citrate) 0.0001 ± 6e-06 M
  forward direction; inhibited by Tartrate; rate law Uncompetitive inhibition; recombinant; pH 6.6, 25 °C; concentration(NADPH) 0.0001 M, Ki(Tartrate) 0.00081 ± 6e-05 M
  forward direction; inhibited by N-Formylglycine; rate law Inhibition; recombinant; pH 6.6, 25 °C; concentration(NADPH) 0.0001 M, Ki(N-Formylglycine) 0.00085 ± 5e-05 M
Rattus norvegicus: Oxidoreductases (EC 1).
  forward direction; rate law Michaelis-Menten; recombinant; pH 6.7, 25 °C; Km(NADPH) 3.2e-07 ± 1.4e-07 M, kcat 1.517 ± 0.1667 s^-1, kcat/Km(NADPH) 0.04667 ± 1.667e+06 M^-1 s^-1, concentration(NADPH) 3e-08 to 3.2e-06 M, concentration(Succinate semialdehyde) 0.001 M
Rattus norvegicus: Oxidoreductases (EC 1), Akr7a3 (P38918). Source: Molecular cloning, expression and catalytic activity of a human AKR7 member of the aldo-keto reductase superfamily: evidence that the major 2-carboxybenzaldehyde reductase from human liver is a homologue of rat aflatoxin B1-aldehyde reductase (PMID 9576847).
  forward direction; tissue liver; rate law Michaelis-Menten; recombinant; pH 6.7, 25 °C; concentration(Succinate semialdehyde) 1.8e-05 to 0.0018 M, kcat 1.15 ± 0.1333 s^-1, Km(Succinate semialdehyde) 0.000184 ± 3.3e-05 M, kcat/Km(Succinate semialdehyde) 0.06333 ± 1667 M^-1 s^-1, concentration(NADPH) 0.0002 M
Rattus norvegicus: With NAD(+) or NADP(+) as acceptor (EC 1.1.1), Akr7a3 (P38918). Source: Novel homodimeric and heterodimeric rat gamma-hydroxybutyrate synthases that associate with the Golgi apparatus define a distinct subclass of aldo-keto reductase 7 family proteins (PMID 12071861).
  forward direction; tissue liver; rate law Michaelis-Menten; pH 7, 25 °C; concentration(Succinate semialdehyde) 0 to 0.001 M, kcat 1.56 ± 0.03 s^-1, kcat/Km(Succinate semialdehyde) 9533 M^-1 s^-1, Km(Succinate semialdehyde) 0.000163 ± 2.5e-05 M, concentration(NADPH) 0.0002 M
Rattus norvegicus: With NAD(+) or NADP(+) as acceptor (EC 1.1.1), Akr7a3 (P38918), Akr7a2 (Q8CG45), Akr7a3 (P38918). Source: Novel homodimeric and heterodimeric rat gamma-hydroxybutyrate synthases that associate with the Golgi apparatus define a distinct subclass of aldo-keto reductase 7 family proteins (PMID 12071861).
  forward direction; tissue liver; rate law Michaelis-Menten; pH 7, 25 °C; concentration(Succinate semialdehyde) 0 to 0.001 M, Km(Succinate semialdehyde) 8.8e-06 ± 7e-07 M, kcat/Km(Succinate semialdehyde) 6.217e+04 M^-1 s^-1, concentration(NADPH) 0.0002 M, kcat 0.55 ± 0.03667 s^-1
Rattus norvegicus: With NAD(+) or NADP(+) as acceptor (EC 1.1.1), Akr7a2 (Q8CG45). Source: Novel homodimeric and heterodimeric rat gamma-hydroxybutyrate synthases that associate with the Golgi apparatus define a distinct subclass of aldo-keto reductase 7 family proteins (PMID 12071861).
  forward direction; tissue liver; rate law Michaelis-Menten; pH 7, 25 °C; concentration(NADPH) 0.0002 M, kcat 1.277 ± 0.01667 s^-1, Km(Succinate semialdehyde) 6.4e-06 ± 6e-07 M, kcat/Km(Succinate semialdehyde) 1.983e+05 M^-1 s^-1, concentration(Succinate semialdehyde) 0 to 0.001 M
Rattus norvegicus: Succinic semialdehyde reductase (EC 1.1.1.n11), Akr7a3 (P38918). Source: Characterisation of a novel mouse liver aldo-keto reductase AKR7A5 (PMID 12123834).
  forward direction; tissue liver; kcat/Km(Succinate semialdehyde) 1.767e+04 M^-1 s^-1, concentration(Enzyme) 0.01 mg/ml, concentration(NADPH) 0.0002 M
Rattus norvegicus: Succinic semialdehyde reductase (EC 1.1.1.n11), Akr7a3 (P38918). Source: Crystal structure of mouse succinic semialdehyde reductase AKR7A5: structural basis for substrate specificity (PMID 16460003).
  forward direction; tissue liver; recombinant; pH 6.6, 25 °C; kcat/Km(Succinate semialdehyde) 8333 M^-1 s^-1, concentration(NADPH) 0.0001 M, Km(Succinate semialdehyde) 0.000217 ± 1.86e-05 M, kcat 1.8 ± 0.06 s^-1
  forward direction; tissue liver; kcat/Km(Succinate semialdehyde) 1.383e+04 M^-1 s^-1, concentration(NADPH) 0.0001 M, kcat 1.34 ± 0.07167 s^-1, Km(Succinate semialdehyde) 9.72e-05 ± 1.25e-05 M
  forward direction; tissue liver; Km(Succinate semialdehyde) 4.65e-05 ± 5.8e-06 M, kcat 1.145 ± 0.04667 s^-1, kcat/Km(Succinate semialdehyde) 2.467e+04 M^-1 s^-1, concentration(NADPH) 0.0001 M
  forward direction; tissue liver; kcat 1.105 ± 0.05667 s^-1, kcat/Km(Succinate semialdehyde) 7833 M^-1 s^-1, concentration(NADPH) 0.0001 M, Km(Succinate semialdehyde) 0.000148 ± 1.61e-05 M
  forward direction; tissue liver; inhibited by Succinate; rate law Uncompetitive inhibition; recombinant; pH 6.6, 25 °C; concentration(NADPH) 0.0001 M, Ki(Succinate) 0.00032 ± 2e-05 M
  forward direction; tissue liver; inhibited by Citrate; rate law Uncompetitive inhibition; recombinant; pH 6.6, 25 °C; concentration(NADPH) 0.0001 M, Ki(Citrate) 0.00016 ± 8e-06 M
  forward direction; tissue liver; inhibited by Tartrate; rate law Uncompetitive inhibition; recombinant; pH 6.6, 25 °C; concentration(NADPH) 0.0001 M, Ki(Tartrate) 0.00084 ± 5e-05 M
  forward direction; tissue liver; inhibited by N-Formylglycine; rate law Mixed inhibition; recombinant; pH 6.6, 25 °C; Ki(N-Formylglycine) 0.0074 ± 0.0017 M, concentration(NADPH) 0.0001 M
Sus scrofa: alcohol dehydrogenase (NADP+) (EC 1.1.1.2).
  forward direction; rate law Michaelis-Menten; Km(NADPH) 5.9e-06 M, Vmax 5.333e-06 mol s^-1 g^-1, concentration(NADPH) 0 to 5e-05 M, concentration(Succinate semialdehyde) 0.00012 M
  forward direction; rate law Michaelis-Menten; concentration(Succinate semialdehyde) 0 to 0.00012 M, Km(Succinate semialdehyde) 2.3e-05 M, concentration(NADPH) 5e-05 M, Vmax 5.333e-06 mol s^-1 g^-1
  forward direction; rate law Michaelis-Menten; Km(NADPH) 5.8e-06 M, concentration(NADPH) 0 to 5e-05 M, Vmax 5.333e-06 mol s^-1 g^-1, concentration(Succinate semialdehyde) 0.00012 M
  forward direction; rate law Competitive inhibition; concentration(NADPH) 5e-05 M, concentration(4-Hydroxybenzaldehyde) 0 to 0.0002 M, Ki(4-Hydroxybenzaldehyde) 0.00028 M, concentration(Succinate semialdehyde) 2.5e-05 to 0.0001 M
  forward direction; rate law Noncompetitive product inhibition; concentration(4-Hydroxybutanoate) 0.001 to 0.05 M, concentration(Succinate semialdehyde) 5e-05 to 0.0001 M, Ki(4-Hydroxybutanoate) 0.2 M, concentration(NADPH) 5e-05 M
  forward direction; rate law Noncompetitive product inhibition; concentration(NADP+) 0 to 0.0001 M, Ki(NADP+) 0.00023 M, concentration(Succinate semialdehyde) 0 to 0.00012 M, concentration(NADPH) 1e-05 M
  forward direction; rate law Competitive product inhibition; concentration(Succinate semialdehyde) 0.00012 M, concentration(NADPH) 1e-07 to 0.0001 M, concentration(NADP+) 0 to 0.0001 M, Ki(NADP+) 3e-05 M
Sus scrofa: alcohol dehydrogenase (NADP+) (EC 1.1.1.2). Source: A mitochondrial NADP+-dependent reductase related to the 4-aminobutyrate shunt. Purification, characterization, and mechanism (PMID 4066712).
  reverse direction; tissue brain; pH 7.2, 25 °C; Vmax 1e-08 mol s^-1 g^-1, concentration(NADP+) 5e-06 to 0.0001 M, Keq 5.8e+07 M^-1, Km(4-Hydroxybutanoate) 0.024 M, Km(NADP+) 1.1e-06 M, concentration(4-Hydroxybutanoate) 0.005 to 0.08 M
  forward direction; tissue brain; rate law Sequential ordered; pH 7.2, 25 °C; Vmax 5.333e-06 mol s^-1 g^-1, concentration(Succinate semialdehyde) 1e-05 to 0.0001 M, Km(Succinate semialdehyde) 2.3e-05 M, Km(NADPH) 5.8e-06 M, Keq 5.8e+07 M^-1, concentration(NADPH) 5e-06 to 0.0001 M
  forward direction; tissue brain; rate law Michaelis-Menten; Vmax 5.333e-06 mol s^-1 g^-1, Km(Succinate semialdehyde) 2.3e-05 M, concentration(NADPH) 5e-05 M, concentration(Succinate semialdehyde) 0 to 0.00012 M
  forward direction; tissue brain; inhibited by 4-Hydroxybenzaldehyde; rate law Uncompetitive inhibition; concentration(NADPH) 2e-05 to 0.0001 M, concentration(4-Hydroxybenzaldehyde) 0 to 0.0002 M, concentration(Succinate semialdehyde) 0.00012 M, Ki(4-Hydroxybenzaldehyde) 0.0004 M
  forward direction; tissue brain; rate law Uncompetitive product inhibition; concentration(4-Hydroxybutanoate) 0 to 0.035 M, concentration(NADPH) 5e-05 to 0.0001 M, Ki(4-Hydroxybutanoate) 0.016 M, concentration(Succinate semialdehyde) 0.00012 M

Reaction: H+ + NADPH + Succinate semialdehyde <-> NADP+ + 4-Hydroxybutanoate (SABIO-RK)